Drug: Teneligliptin hydrobromide (JAN)
KEGG drug D11968

Properties:
Formula: (C22H30N6OS)2. 5HBr
Exact mass: 1252.0712
Mol weight: 1257.72

Efficacy:
Antidiabetic, Dipeptidyl peptidase-4 (DPP-4) inhibitor

Targets:
DPP4 (CD26)

Pathways of the targets:
Protein digestion and absorption (hsa04974)

Metabolism:
Enzyme: CYP3A4, FMO1, FMO3

Interactions:
CYP inhibition: CYP2D6, CYP3A4, FMO

Class:
Antidiabetic agent
DG02044  Hypoglycemic agent
DG01601  DPP-4 inhibitor
Metabolizing enzyme substrate
DG01633  CYP3A/CYP3A4 substrate
DG02913  CYP3A4 substrate
DG03306  FMO substrate
DG03191  FMO1 substrate
DG02950  FMO3 substrate
Metabolizing enzyme inhibitor
DG01645  CYP2D6 inhibitor
DG02852  CYP3A/CYP3A4 inhibitor
DG01522  CYP3A4 inhibitor
DG02951  FMO inhibitor

Classification:
Anatomical Therapeutic Chemical (ATC) classification > A ALIMENTARY TRACT AND METABOLISM > A10 DRUGS USED IN DIABETES > A10B BLOOD GLUCOSE LOWERING DRUGS, EXCL. INSULINS > A10BH Dipeptidyl peptidase 4 (DPP-4) inhibitors > A10BH08 Teneligliptin
Drug groups > Antidiabetic agent > DG02044  Hypoglycemic agent > DG01601  DPP-4 inhibitor > DG01283  Teneligliptin
Drug groups > Metabolizing enzyme substrate > DG01633  CYP3A/CYP3A4 substrate > DG02913  CYP3A4 substrate > DG01283  Teneligliptin
Drug groups > Metabolizing enzyme substrate > DG03306  FMO substrate > DG03191  FMO1 substrate > DG01283  Teneligliptin
Drug groups > Metabolizing enzyme substrate > DG03306  FMO substrate > DG02950  FMO3 substrate > DG01283  Teneligliptin
Drug groups > Metabolizing enzyme inhibitor > DG01645  CYP2D6 inhibitor > DG01283  Teneligliptin
Drug groups > Metabolizing enzyme inhibitor > DG02852  CYP3A/CYP3A4 inhibitor > DG01522  CYP3A4 inhibitor > DG01283  Teneligliptin
Drug groups > Metabolizing enzyme inhibitor > DG02951  FMO inhibitor > DG01283  Teneligliptin
Target-based classification of drugs > Peptidases and inhibitors > Serine peptidases > Prolyl oligopeptidase family > DPP4 (CD26)
Drug metabolizing enzymes and transporters [br08309.html] > Drug metabolizing enzymes

Comment:
ATC code: A10BH08
Chemical structure group: DG01283
Product (DG01283): D09756<JP>

Cross-references:
CAS: 906093-29-6
PubChem: 497620381
